Zinc fingers and homeoboxes protein 1 (gene ZHX1, UniProt Q9UKY1, HMDBP10909, locus 8q24.13)

Organism: Homo sapiens
Location: Nucleus
General function: Involved in sequence-specific DNA binding transcription factor activity
Specific function: Acts as a transcriptional repressor
Domains: Homeobox (PF00046)

Associated metabolites
Zinc

Gene Ontology
Component: intracellular; cell part
Function: cation binding; sequence-specific dna binding transcription factor activity; sequence-specific dna binding; dna binding; nucleic acid binding; zinc ion binding; transition metal ion binding; binding; metal ion binding; ion binding
Process: regulation of gene expression; regulation of transcription; regulation of transcription, dna-dependent; regulation of macromolecule metabolic process; regulation of metabolic process; regulation of biological process; biological regulation

References
PMID 15489334, PMID 18669648, PMID 19690332, PMID 15302935, PMID 19413330, PMID 17525332, PMID 18083107, PMID 10441475, PMID 10571058, PMID 12237128, PMID 12659632, PMID 12741956